Relations of Homo sapiens POU2AF1 in Comparative Toxicogenomics Database, through Pathway Commons
Pathway Commons computed the links between genes from records about chemicals. Many just mean that two genes share a chemical or a treatment in the cited papers.

POU2AF1 is affected by 2,3,7,8-tetrachlorodibenzodioxine [PMID 20106945, 20159946, 21632981]; 2-naphthylamine [PMID 18247414]; Arsenic [PMID 36861143]; CGP 52608 [PMID 28238834]; Nicotine [PMID 18247414]; Vincristine [PMID 23649840]; Zinc deficiency [PMID 22171008]; aflatoxin B1 [PMID 27153756]; all-trans-retinoic acid [PMID 12875902]; benzo[a]pyrene [PMID 18247414, 21569818, 21632981, 26238291, 27901495, 30453624]; birabresib [PMID 35486664]; calcitriol [PMID 12875902]; cyclosporin A [PMID 25562108]; dicrotophos [PMID 28302478]; leflunomide [PMID 28988120]; methyl methanesulfonate [PMID 23649840]; nickel atom [PMID 24768652, 25583101]; quercetin [PMID 21632981]; sodium arsenite [PMID 29301061]; testosterone [PMID 33359661]; tris(2-butoxyethyl) phosphate [PMID 29024780]; valproic acid [PMID 29154799].
POU2AF1 is in a complex with BRD4; RORA.